2-deoxy-D-ribose 1-phosphate degradation in Yersinia pseudotuberculosis serotype I (strain IP32953)

Class: Carbohydrate degradation

Sub-pathway: D-glyceraldehyde 3-phosphate and acetaldehyde from 2-deoxy-alpha-D-ribose 1-phosphate
Step 1 of 2: Phosphopentomutase, gene deoB (YPTB0583), UniProt Q66EV8, EC 5.4.2.7
  2-deoxy-alpha-D-ribose 1-phosphate = 2-deoxy-D-ribose 5-phosphate [RHEA:27658]
  alpha-D-ribose 1-phosphate = D-ribose 5-phosphate [RHEA:18793]
  Cofactors: Mn(2+)
  Location: Cytoplasm
  Evidence for the pathway: by sequence model
Step 2 of 2: Deoxyribose-phosphate aldolase 1, gene deoC1 (YPTB1354), UniProt Q66CP8, EC 4.1.2.4
  2-deoxy-D-ribose 5-phosphate = D-glyceraldehyde 3-phosphate + acetaldehyde [RHEA:12821]
  Location: Cytoplasm
  Function: Catalyzes a reversible aldol reaction between acetaldehyde and D-glyceraldehyde 3-phosphate to generate 2-deoxy-D-ribose 5-phosphate.
  Evidence for the pathway: by sequence model
Step 2 of 2: Deoxyribose-phosphate aldolase 2, gene deoC2 (YPTB0581), UniProt Q66EW0, EC 4.1.2.4
  2-deoxy-D-ribose 5-phosphate = D-glyceraldehyde 3-phosphate + acetaldehyde [RHEA:12821]
  Location: Cytoplasm
  Function: Catalyzes a reversible aldol reaction between acetaldehyde and D-glyceraldehyde 3-phosphate to generate 2-deoxy-D-ribose 5-phosphate.
  Evidence for the pathway: by sequence model
